Biosynthesis of hordediene, 11-hydroxy-hordetriene, hordetriene in Hordeum vulgare subsp. vulgare

Organism: Hordeum vulgare subsp. vulgare (NCBI taxon 112509)
Biosynthetic class: terpene
Locus: GPC_000011790.1, positions 9581242-10180879. Evidence linking the locus to the compound: Heterologous expression; Enzymatic assays
Annotation: completeness unknown, quality questionable.

Compounds
- hordediene: SMILES [H][C@@]23CC/C1=C(C/C=C(C)\[C@@H]1CC)\[C@@]2(C)CCC[C@@]3(C)C
- 11-hydroxy-hordetriene: SMILES [H][C@@]23CCc1c(CC)c(C)cc(O)c1[C@@]2(C)CCC[C@@]3(C)C
- hordetriene: SMILES [H][C@@]23CCc1c(ccc(C)c1CC)[C@@]2(C)CCC[C@@]3(C)C

Genes, in cluster order
- LOC123429120 (XP_044969119.1; 502 aa, + strand): cytochrome P450 99A2-like. predicted role: biosynthetic, additional; domains p450
- LOC123424873 (XP_044964500.1; 268 aa, - strand): uncharacterized protein LOC123424873
- LOC123429121 (XP_044969120.1; 502 aa, + strand): cytochrome P450 99A2-like. predicted role: biosynthetic, additional; domains p450
- LOC123424378 (XP_044963915.1; 500 aa, + strand): cytochrome P450 99A2-like. predicted role: biosynthetic, additional; domains p450
- LOC123424377 (XP_044963914.1; 502 aa, + strand): cytochrome P450 99A2-like. predicted role: biosynthetic, additional; domains p450
- LOC123429122 (XP_044969121.1; 835 aa, + strand): ent-kaur-16-ene synthase, chloroplastic-like. predicted role: biosynthetic; domains Terpene_synth, Terpene_synth_C
- LOC123424379 (XP_044963916.1; 595 aa, - strand): cytochrome P450 89A2-like. predicted role: biosynthetic, additional; domains p450
- LOC123429124 (XP_044969122.1; 595 aa, - strand): cytochrome P450 89A2-like. predicted role: biosynthetic, additional; domains p450
- LOC123429125 (XP_044969123.1; 595 aa, - strand): cytochrome P450 89A2-like. predicted role: biosynthetic, additional; domains p450
- LOC123429126 (XP_044969124.1; 500 aa, - strand): cytochrome P450 99A2-like. predicted role: biosynthetic, additional; domains p450
- LOC123429127 (XP_044969126.1; 500 aa, - strand): cytochrome P450 99A2-like. predicted role: biosynthetic, additional; domains p450
- LOC123424381 (XP_044963918.1; 500 aa, - strand): cytochrome P450 99A2-like. predicted role: biosynthetic, additional; domains p450
- LOC123424884 (XP_044964509.1; 163 aa, + strand): probable poly(ADP-ribose) glycohydrolase 2
- LOC123424380 (XP_044963917.1; 757 aa, + strand): syn-copalyl diphosphate synthase-like. predicted role: biosynthetic; domains Terpene_synth, Terpene_synth_C

References: doi:10.1101/2021.05.21.445084